Complex: Hcn2-Kcne2 complex
Organism: Cricetulus griseus
Source: CORUM 5.0

Subunits:
- Hcn2
- Kcne2